Organism: Brucella abortus biovar 1 (strain 9-941)

Sub-pathway: coproporphyrinogen-III from 5-aminolevulinate
Step 2 of 4: Porphobilinogen deaminase, gene hemC (BruAb1_1864), UniProt Q57B08, EC 2.5.1.61
  4 porphobilinogen + H2O = hydroxymethylbilane + 4 NH4(+) [RHEA:13185]
  Cofactors: dipyrromethane
  Evidence for the pathway: by sequence model
Step 4 of 4: Uroporphyrinogen decarboxylase, gene hemE (BruAb1_2041), UniProt Q57AJ2, EC 4.1.1.37
  uroporphyrinogen III + 4 H(+) = coproporphyrinogen III + 4 CO2 [RHEA:19865]
  Location: Cytoplasm
  Function: Catalyzes the decarboxylation of four acetate groups of uroporphyrinogen-III to yield coproporphyrinogen-III.
  Evidence for the pathway: by sequence model

Sub-pathway: protoporphyrinogen-IX from coproporphyrinogen-III (O2 route)
Step 1 of 1: Oxygen-dependent coproporphyrinogen-III oxidase, gene hemF (BruAb1_1539), UniProt Q57BW7, EC 1.3.3.3
  coproporphyrinogen III + O2 + 2 H(+) = protoporphyrinogen IX + 2 CO2 + 2 H2O [RHEA:18257]
  Cofactors: a divalent metal cation
  Location: Cytoplasm
  Function: Involved in the heme biosynthesis. Catalyzes the aerobic oxidative decarboxylation of propionate groups of rings A and B of coproporphyrinogen-III to yield the vinyl groups in protoporphyrinogen-IX.
  Evidence for the pathway: by sequence model

Pathway: protoporphyrin-IX biosynthesis (porphyrin-containing compound metabolism) in Brucella abortus biovar 1 (strain 9-941).
